Deacetylcephalosporin C + Succinate + CO2 <=> Deacetoxycephalosporin C + 2-Oxoglutarate + Oxygen
KEGG reaction R05229

Equation
Deacetylcephalosporin C + Succinate + CO2 <=> Deacetoxycephalosporin C + 2-Oxoglutarate + Oxygen

Compounds
* Oxygen (C00007, O2)
* CO2 (C00011, CO2)
* 2-Oxoglutarate (C00026, C5H6O5)
* Succinate (C00042, C4H6O4)
* Deacetylcephalosporin C (C03112, C14H19N3O7S)
* Deacetoxycephalosporin C (C06565, C14H19N3O6S)

Substrate-product pairs
* Deacetylcephalosporin C / Deacetoxycephalosporin C (RC00724)

Pathways
* Penicillin and cephalosporin biosynthesis (map00311)
* Metabolic pathways (map01100)
* Biosynthesis of secondary metabolites (map01110)

Modules
* Cephamycin C biosynthesis, aminoadipate + cycteine + valine => cephamycin C (M00673)

Enzymes
* deacetoxycephalosporin-C hydroxylase (EC 1.14.11.26)

Orthologs
* deacetoxycephalosporin-C hydroxylase (cefF, K12745)

Cross-references
* RHEA: 16808
